Organism: Homo sapiens

Complexes listed under this subunit:
BUD23, RPS17, RPSA, RPS2, RPS12, RPS19, RPS27, RPS9, RPS5, RPS3A, RPS7, RPS8, RPS15A, RPS16, RPS14, RPS23, RPS18, RPS13, RPS11, RPS4X, RPS6, RPS15, RPS24, RPS25, RPS28, FAU, [this subunit], RPS21, BYSL, TSR1, RRP12, PNO1, SLX9, TRMT112 [PDB; PDB:7wtv]
RPS17, RPSA, RPS2, RPS12, RPS19, RPS27, RPS9, RPS5, RPS3A, RPS7, RPS8, RPS15A, RPS16, RPS14, RPS23, RPS18, RPS13, RPS11, RPS4X, RPS6, RPS15, RPS24, RPS25, RPS28, FAU, [this subunit], RPS21, BYSL, TSR1, RRP12, LTV1, PNO1, NOB1 [PDB; PDB:7wtx, PDB:7wtz]
RPS17, RPSA, RPS2, RPS3, RPS12, RPS19, RPS27, RPS9, RPS5, RPS10, RPS20, RPS3A, RPS7, RPS8, RPS15A, RPS16, RPS14, RPS23, RPS18, RPS29, RPS13, RPS11, RPS4X, RPS6, RPS15, RPS24, RPS25, RPS26, RPS28, FAU, [this subunit], RPS21, RACK1, RIOK1 [PDB; PDB:6zv6]
RPS17, RPSA, RPS2, RPS3, RPS12, RPS19, RPS27, RPS9, RPS5, RPS10, RPS20, RPS3A, RPS7, RPS8, RPS15A, RPS16, RPS14, RPS23, RPS18, RPS29, RPS13, RPS11, RPS4X, RPS6, RPS15, RPS24, RPS25, RPS28, FAU, [this subunit], RPS21, RACK1, RIOK1, PNO1, NOB1 [PDB; PDB:6g5i]
EDF1, RPS17, RPSA, RPS2, RPS3, RPS12, RPS19, RPS27, RPS9, RPS5, RPS10, RPS20, RPS3A, RPS7, RPS8, RPS15A, RPS16, RPS14, RPS23, RPS18, RPS29, RPS13, RPS11, RPS4X, RPS6, RPS15, RPS24, RPS25, RPS26, RPS28, FAU, [this subunit], RPS21, RACK1, LYAR [PDB; PDB:6zvh]
RPS17, RPSA, RPS2, RPS3, RPS12, RPS19, RPS27, RPS9, RPS5, RPS10, RPS20, RPS3A, RPS7, RPS8, RPS15A, RPS16, RPS14, RPS23, RPS18, RPS29, RPS13, RPS11, RPS4X, RPS6, RPS15, RPS24, RPS25, RPS26, RPS28, FAU, RPL41, [this subunit], RPS21, RACK1, LARP1 [PDB; PDB:8xp2]
RPS17, RPSA, RPS2, RPS3, RPS12, RPS19, RPS27, RPS9, RPS5, RPS10, RPS20, RPS3A, RPS7, RPS8, RPS15A, RPS16, RPS14, RPS23, RPS18, RPS29, RPS13, RPS11, RPS4X, RPS6, RPS15, RPS24, RPS25, RPS26, RPS28, FAU, [this subunit], RPS21, RACK1, EIF1AD, RIOK1 [PDB; PDB:6zxh]
RPS17, RPSA, RPS3, EIF4B, RPS12, EIF2S3, RPS27, RPS9, RPS5, RPS10, EIF3E, RPS20, RPS3A, RPS7, RPS8, RPS15A, RPS16, RPS14, RPS23, RPS18, RPS29, RPS13, RPS11, RPS4X, RPS6, RPS15, RPS24, RPS25, RPS28, FAU, [this subunit], RACK1, EIF3M, EIF3K, EIF3L [PDB; PDB:6fec]
RPS17, RPSA, RPS2, RPS3, RPS12, RPS19, RPS27, RPS9, RPS5, RPS10, RPS20, RPS3A, RPS7, RPS8, RPS15A, RPS16, RPS14, RPS23, RPS18, RPS29, RPS13, RPS11, RPS4X, RPS6, RPS15, RPS24, RPS25, RPS28, FAU, [this subunit], RPS21, RACK1, TSR1, LTV1, PNO1, NOB1 [PDB; PDB:6g53]
RPS17, RPSA, RPS2, RPS3, RPS12, RPS19, RPS27, RPS9, RPS5, RPS10, RPS20, RPS3A, RPS7, RPS8, RPS15A, RPS16, RPS14, RPS23, RPS18, RPS29, RPS13, RPS11, RPS4X, RPS6, RPS15, RPS24, RPS25, RPS26, RPS28, FAU, RPL41, [this subunit], RPS21, RACK1 [PDB; PDB:6g5h, PDB:7r4x]
RIOK3, RPS17, RPSA, RPS2, RPS3, RPS12, RPS19, RPS27, RPS9, RPS5, RPS10, RPS20, RPS3A, RPS7, RPS8, RPS15A, RPS16, RPS14, RPS23, RPS18, RPS29, RPS13, RPS11, RPS4X, RPS6, RPS15, RPS24, RPS25, RPS26, RPS28, FAU, RPL41, [this subunit] x3, RPS21, RACK1 [PDB; PDB:8zdb]
BUD23, RPS17, RPSA, RPS2, RPS12, RPS19, RPS27, RPS9, RPS5, RPS3A, RPS7, RPS8, RPS15A, RPS16, RPS14, RPS23, RPS18, RPS13, RPS11, RPS4X, RPS6, RPS15, RPS24, RPS25, RPS28, FAU, [this subunit], RPS21, BYSL, TSR1, RRP12, LTV1, PNO1, SLX9, TRMT112, NOB1 [PDB; PDB:7wtw]
EIF5B, RPS17, RPS2, RPS3, RPS12, RPS19, RPS27, RPS9, RPS5, RPS10, EIF1AX, RPS20, RPS3A x2, RPS7, RPS8, RPS15A, RPS16, RPS14, RPS23, RPS18, RPS29, RPS13, RPS11, RPS4X, RPS6, RPS15, RPS24, RPS25, RPS26, RPS28, FAU, RPL41, [this subunit], RPS21, RACK1 [PDB; PDB:7tql]
RPS17, RPSA, RPS2, RPS3, RPS12, RPS19, RPS27, RPS9, RPS5, RPS10, RPS20, RPS3A, RPS7, RPS8, RPS15A, RPS16, RPS14, RPS23, RPS18, RPS29, RPS13, RPS11, RPS4X, RPS6, RPS15, RPS24, RPS25, RPS26, RPS28, FAU, RPL41, [this subunit], RPS21, RACK1, RPL24, RPL19 [PDB; PDB:5a2q]
EIF3G, RPS17, RPSA, RPS2, RPS3, RPS12, RPS19, RPS27, RPS9, RPS5, RPS10, RPS20, RPS3A, RPS7, RPS8, RPS15A, RPS16, RPS14, RPS23, RPS18, RPS29, RPS13, RPS11, RPS4X, RPS6, RPS15, RPS24, RPS25, RPS26, RPS28, FAU, RPL41, [this subunit], RPS21, RACK1, PDCD4 [PDB; PDB:8xxm]
RPS17, RPSA, RPS2, RPS3, RPS12, RPS19, RPS27, RPS9, RPS5, RPS10, RPS20, RPS3A, RPS7, RPS8, RPS15A, RPS16, RPS14, RPS23, RPS18, RPS29, RPS13, RPS11, RPS4X, RPS6, RPS15, RPS24, RPS25, RPS28, FAU, [this subunit], RPS21, RACK1, LRRC47, EIF1AD, RIOK1, NOB1 [PDB; PDB:6zxf]
RPS17, RPSA, RPS2, RPS3, RPS12, RPS19, RPS27, RPS9, RPS5, RPS10, RPS20, RPS3A, RPS7, RPS8, RPS15A, RPS16, RPS14, RPS23, RPS18, RPS29, RPS13, RPS11, RPS4X, RPS6, RPS15, RPS24, RPS25, RPS26, RPS28, FAU, RPL41, [this subunit], RPS21, RACK1, LARP1, LRRC47 [PDB; PDB:8xp3]
RPS17, RPSA, RPS2, RPS3, RPS12, RPS19, RPS27, RPS9, RPS5, RPS10, RPS20, RPS3A, RPS7, RPS8, RPS15A, RPS16, RPS14, RPS23, RPS18, RPS29, RPS13, RPS11, RPS4X, RPS6, RPS15, RPS24, RPS25, RPS26, RPS28, FAU, [this subunit], RPS21, RACK1, LRRC47, EIF1AD, RIOK1 [PDB; PDB:6zxg]
RPS17, RPSA, RPS2, RPS3, RPS12, RPS19, RPS27, RPS9, RPS5, RPS10, RPS20, RPS3A, RPS7, RPS8, RPS15A, RPS16, RPS14, RPS23, RPS18, RPS29, RPS13, RPS11, RPS4X, RPS6, RPS15, RPS24, RPS25, RPS28, FAU, [this subunit], RPS21, RACK1, TSR1, LTV1, RIOK2, PNO1, NOB1 [PDB; PDB:6g51]
RPS17, RPSA, RPS2, RPS3, RPS12, RPS19, RPS27, RPS9, RPS5, RPS10, RPS20, RPS3A, RPS7, RPS8, RPS15A, RPS16, RPS14, RPS23, RPS18, RPS29, RPS13, RPS11, RPS4X, RPS6, RPS15, RPS24, RPS25, RPS26, RPS28, FAU, RPL41, [this subunit], RPS21, RACK1, PDCD4 [PDB; PDB:8xxl, PDB:9bkd]
RPS17, RPSA, RPS2, RPS3, RPS12, RPS19, RPS27, RPS9, RPS5, RPS10, RPS20, RPS3A, RPS7, RPS8, RPS15A, RPS16, RPS14, RPS23, RPS18, RPS29, RPS13, RPS11, RPS4X, RPS6, RPS15, RPS24, RPS25, RPS28, FAU, [this subunit], RPS21, RACK1, LRRC47, RIOK1, PNO1, NOB1 [PDB; PDB:6zxe, PDB:6zxd]
40S ribosomal subunit, cytoplasmic: RPS17, RPSA, RPS2, RPS3, RPS12, RPS19, RPS9, RPS5, RPS10, RPS20, RPS3A, RPS7, RPS8, RPS15A, RPS16, RPS14, RPS23, RPS18, RPS29, RPS13, RPS11, RPS4X, RPS6, RPS15, RPS24, RPS25, RPS26, RPS28, FAU, [this subunit], RPS21 [CORUM, Compleat; PMID 15883184]
40S ribosomal subunit, cytoplasmic: RPS17, RPSA, RPS2, RPS4Y1, RPS3, RPS12, RPS19, RPS27, RPS9, RPS5, RPS10, RPS20, RPS3A, RPS7, RPS8, RPS15A, RPS16, RPS14, RPS23, RPS18, RPS29, RPS13, RPS11, RPS4X, RPS6, RPS15, RPS24, RPS25, RPS26, RPS28, FAU, [this subunit], RPS21 [CORUM; PMID 14681386]
40S cytosolic small ribosomal subunit: RPS17, RPSA, RPS2, RPS4Y1, RPS3, RPS12, RPS19, RPS27, RPS9, RPS5, RPS10, RPS20, RPS3A, RPS7, RPS8, RPS15A, RPS16, RPS14, RPS23, RPS18, RPS29, RPS13, RPS11, RPS4X, RPS6, RPS15, RPS24, RPS25, RPS26, RPS28, FAU, [this subunit], RPS21, RPS27L, RPS4Y2 [SIGNOR]
40S cytosolic small ribosomal subunit: RPS17, RPSA, RPS2, RPS3, RPS12, RPS19, RPS9, RPS5, RPS10, RPS20, RPS3A, RPS7, RPS8, RPS15A, RPS16, RPS14, RPS23, RPS18, RPS29, RPS13, RPS11, RPS6, RPS15, RPS24, RPS25, RPS26, RPS28, FAU, [this subunit], RPS21, RACK1 [ComplexPortal; PMID 25901680, 14755292, 30075139]
40S ribosomal subunit, cytoplasmic: RPS17, RPSA, RPS2, RPS4Y1, RPS3, RPS12, RPS19, RPS27, RPS9, RPS5, RPS10, RPS20, RPS3A, RPS7, RPS8, RPS15A, RPS16, RPS14, RPS23, RPS18, RPS29, RPS13, RPS11, RPS4X, RPS6, RPS15, RPS24, RPS25, RPS26, RPS28, FAU, [this subunit], RPS21, RPS4Y2 [Compleat, KEGG-MEDICUS; PMID 14681386]
EIF3F, EIF3D, EIF3H, EIF3G, RPS17, RPSA, RPS2, RPS3, RPS12, RPS19, RPS27, RPS9, RPS5, RPS10, EIF1AX, EIF3B, EIF3E, RPS20, RPS3A, RPS7, RPS8, RPS15A, RPS16, RPS14, RPS23, RPS18, RPS29, RPS13, RPS11, RPS4X, RPS6, RPS15, RPS24, RPS25, RPS26, RPS28, FAU, RPL41, [this subunit], RPS21, RACK1, EIF3I, EIF3A, EIF3M, EIF3C, EIF3K, EIF3L [PDB; PDB:8pj6]
cytoplasmic ribosomal small subunit: GADD45B, GADD45G, RPS17, RPSA, RPS2, RPS4Y1, RPS3, GADD45A, RPS12, RPS19, RPS27, RPS9, RPS5, RPS10, RPS20, RPS3A, RPS7, RPS8, RPS15A, RPS16, RPS14, RPS23, RPS18, RPS29, RPS13, RPS11, RPS4X, RPS6, RPS15, RPS24, RPS25, RPS26, RPS28, FAU, [this subunit], RPS21, RACK1, RPS27L, WDR31, RPS4Y2 [Compleat; PMID 10404161]
EIF3F, EIF3D, EIF3H, EIF5B, EIF3G, RPS17, RPSA, RPS2, RPS3, RPS12, RPS19, RPS27, RPS9, RPS5, RPS10, EIF1AX, EIF3B, EIF3E, RPS20, RPS3A, RPS7, RPS8, RPS15A, RPS16, RPS14, RPS23, RPS18, RPS29, RPS13, RPS11, RPS4X, RPS6, RPS15, RPS24, RPS25, RPS26, RPS28, FAU, RPL41, [this subunit], RPS21, RACK1, EIF3I, EIF3A, EIF3M, EIF3C, EIF3K, EIF3L [PDB; PDB:8pj5]
EIF3F, EIF3D, EIF3H, EIF3G, EIF2S1, RPS17, RPSA, RPS2, RPS3, RPS12, RPS19, EIF2S3, RPS27, RPS9, RPS5, RPS10, EIF1AX, EIF3B, EIF3E, RPS20, RPS3A, RPS7, RPS8, RPS15A, RPS16, RPS14, RPS23, RPS18, RPS29, RPS13, RPS11, RPS4X, RPS6, RPS15, RPS24, RPS25, RPS26, RPS28, FAU, RPL41, [this subunit], RPS21, RACK1, EIF3A, EIF3M, EIF3C, EIF3K, EIF3L [PDB; PDB:7qp7]
A0A2R8Y811, B4DVU3, E7ETK0, EIF3F, EIF3D, EIF3H, EIF3J x2, RPS17, RPSA, RPS2, RPS3, RPS12, RPS19, EIF1, RPS27, RPS9, RPS5, RPS10, EIF3B, EIF3E, RPS20, ABCE1, RPS3A, RPS7, RPS8, RPS15A, RPS16, RPS23, RPS18, RPS29, RPS13, RPS11, RPS4X, RPS6, RPS15, RPS25, RPS26, RPS28, FAU, RPL41, [this subunit], RPS21, RACK1, EIF3I, EIF3A, EIF3M, EIF3K, EIF3L [PDB; PDB:6zvj]
RPS17, RPSA, RPS2, RPS3, RPS12, RPS19, RPS27, RPS9, RPS5, RPS10, RPS20, RPS3A, RPS7, RPS8, RPS15A, RPS16, RPS14, RPS23, RPS18, RPS29, RPS13, RPS11, RPS4X, RPS6, RPS15, RPS24, RPS25, RPS26, RPS28, FAU, RPL41, [this subunit], RPS21, RACK1, EXOSC9, EXOSC2, EXOSC7, SKIC2, EXOSC6, SKIC3, DIS3L, EXOSC8, SKIC8 x2, EXOSC4, EXOSC5, EXOSC3, EXOSC1, HBS1L [PDB; PDB:9g8o]
EIF3F, EIF3D, EIF3H, EIF3G, EIF2S1, RPS17, RPSA, RPS2, RPS3, RPS12, RPS19, EIF2S3, RPS27, RPS9, RPS5, RPS10, EIF1AX, EIF5, EIF3B, EIF3E, RPS20, RPS3A, RPS7, RPS8, RPS15A, RPS16, RPS14, RPS23, RPS18, RPS29, RPS13, RPS11, RPS4X, RPS6, RPS15, RPS24, RPS25, RPS26, RPS28, FAU, RPL41, [this subunit], RPS21, RACK1, EIF3I, EIF3A, EIF3M, EIF3C, EIF3K, EIF3L [PDB; PDB:8pj2]
EIF3F, EIF3D, EIF3H, EIF3G, EIF2S1, RPS17, RPSA, RPS2, EIF2S2, RPS3, RPS12, RPS19, EIF2S3, EIF1, RPS27, RPS9, RPS5, RPS10, EIF1AX, EIF3B, EIF3E, RPS20, RPS3A, RPS7, RPS8, RPS15A, RPS16, RPS14, RPS23, RPS18, RPS29, RPS13, RPS11, RPS4X, RPS6, RPS15, RPS24, RPS25, RPS26, RPS28, FAU, RPL41, [this subunit], RPS21, RACK1, EIF3A, EIF3M, EIF3C, EIF3K, EIF3L [PDB; PDB:7qp6]
EIF3F, EIF3D, EIF3H, EIF5B, EIF3G, EIF2S1, RPS17, RPSA, RPS2, RPS3, RPS12, RPS19, EIF2S3, RPS27, RPS9, RPS5, RPS10, EIF1AX, EIF3B, EIF3E, RPS20, RPS3A, RPS7, RPS8, RPS15A, RPS16, RPS14, RPS23, RPS18, RPS29, RPS13, RPS11, RPS4X, RPS6, RPS15, RPS24, RPS25, RPS26, RPS28, FAU, RPL41, [this subunit], RPS21, RACK1, EIF3I, EIF3A, EIF3M, EIF3C, EIF3K, EIF3L [PDB; PDB:8pj4]
EIF3F, EIF3D, EIF3H, EIF3G, RPS17, RPSA, RPS2, RPS3, RPS12, RPS19, EIF1, RPS27, RPS9, RPS5, RPS10, EIF3B, EIF3E, EIF4A1, RPS20, RPS3A, RPS7, RPS8, RPS15A, RPS16, RPS14, RPS23, RPS18, RPS29, RPS13, RPS11, RPS4X, RPS6, RPS15, RPS24, RPS25, RPS26, RPS28, FAU, RPL41, [this subunit], RPS21, RACK1, EIF3I, EIF3A, PDCD4, EIF3M, EIF3C, EIF3K, EIF3L [PDB; PDB:9bln, PDB:8xxn]
EIF3F, EIF3D, EIF3H, EIF5B, EIF3G, EIF2S1, RPS17, RPSA, RPS2, RPS3, RPS12, RPS19, EIF2S3, RPS27, RPS9, RPS5, RPS10, EIF1AX, EIF5, EIF3B, EIF3E, RPS20, RPS3A, RPS7, RPS8, RPS15A, RPS16, RPS14, RPS23, RPS18, RPS29, RPS13, RPS11, RPS4X, RPS6, RPS15, RPS24, RPS25, RPS26, RPS28, FAU, RPL41, [this subunit], RPS21, RACK1, EIF3I, EIF3A, EIF3M, EIF3C, EIF3K, EIF3L [PDB; PDB:8pj3]
EIF3F, EIF3D, EIF3H, EIF3G, EIF2S1, RPS17, RPSA, RPS2, EIF2S2, RPS3, RPS12, RPS19, EIF2S3, EIF1, RPS27, RPS9, RPS5, RPS10, EIF1AX, EIF3B, EIF3E, RPS20, RPS3A, RPS7, RPS8, RPS15A, RPS16, RPS14, RPS23, RPS18, RPS29, RPS13, RPS11, RPS4X, RPS6, RPS15, RPS24, RPS25, RPS26, RPS28, FAU, RPL41, [this subunit], RPS21, RACK1, EIF3I, EIF3A, EIF3M, EIF3C, EIF3K, EIF3L [PDB; PDB:8pj1]
E7ETK0, EIF3F, EIF3D, EIF3H, EIF2S1, RPS17, RPSA, RPS2, EIF2S2, RPS3, RPS12, RPS19, EIF2S3, EIF1, RPS27, RPS9, RPS5, RPS10, EIF1AX, EIF3B, EIF3E, RPS20, ABCE1, RPS3A, RPS7, RPS8, RPS15A, RPS16, RPS14, RPS23, RPS18, RPS29, RPS13, RPS11, RPS4X, RPS6, RPS15, RPS25, RPS26, RPS28, FAU, RPL41, [this subunit], RPS21, RACK1, EIF3I, EIF3A, EIF3M, EIF3C, EIF3K, EIF3L [PDB; PDB:7a09]
EIF3F, EIF3D, EIF3H, EIF3G, EIF2S1, RPS17, RPSA, RPS2, EIF2S2, RPS3, RPS12, RPS19, EIF2S3, RPS27, RPS9, RPS5, RPS10, EIF1AX, EIF5, EIF3B, EIF3E, EIF4A1 x2, RPS20, RPS3A, RPS7, RPS8, RPS15A, RPS16, RPS14, RPS23, RPS18, RPS29, RPS13, RPS11, RPS4X, RPS6, RPS15, RPS24, RPS25, RPS26, RPS28, FAU, RPL41, [this subunit], RPS21, RACK1, EIF4G1, EIF3I, EIF3A, EIF3M, EIF3C, EIF3K, EIF3L [PDB; PDB:8oz0]
EIF3F, EIF3D, EIF3H, EIF3G, EIF3J, EIF2S1, RPS17, RPSA, RPS2, EIF2S2, RPS3, RPS12, RPS19, EIF2S3, EIF1, RPS27, RPS9, RPS5, RPS10, EIF1AX, EIF3B, EIF3E, EIF4A1, RPS20, RPS3A, RPS7, RPS8, RPS15A, RPS16, RPS14, RPS23, RPS18, RPS29, RPS13, RPS11, RPS4X, RPS6, RPS15, RPS24, RPS25, RPS26, RPS28, FAU, RPL41, [this subunit], RPS21, RACK1, EIF4G1, EIF3I, EIF3A, EIF3M, EIF3C, EIF3K, EIF3L [PDB; PDB:6zmw]
43S_pre_initiation_complex: CHEBI:15996, CHEBI:16635, EIF3F, EIF3D, EIF3H, EIF3G, EIF3J, EIF2S1, RPS17, RPSA, RPS2, EIF2S2, RPS4Y1, RPS3, RPS12, RPS19, EIF2S3, EIF1, RPS27, RPS9, RPS5, RPS10, EIF5, EIF3B, EIF3E, RPS20, RPS3A, RPS7, RPS8, RPS15A, RPS16, RPS14, RPS23, RPS18, RPS29, RPS13, RPS11, RPS4X, RPS6, RPS15, RPS24, RPS25, RPS26, RPS28, FAU, [this subunit], RPS21, EIF3I, EIF3A, RPS27L, EIF3M, RPS4Y2, EIF3C, EIF3K, EIF3L [SIGNOR]
MPHOSPH10, NOP56, WDR46, RRP9, UTP20, RPS17, FBL x2, RPS12, RPS27, RPS9, RPS5, SNU13 x2, RPS3A, RPS7, RPS8, RPS15A, RPS16, RPS14, RPS23, RPS18, RPS13, RPS11, RPS4X, RPS6, RPS24, RPS28, [this subunit], NOP14, TBL3, KRR1, BYSL, BMS1, WDR43 x2, PWP2, DNTTIP2, WDR75, FSAF1, WDR36, UTP15, EMG1 x2, UTP4, IMP4, NOL10, NOC4L, UTP14A, NAT10 x2, HEATR1, NOL6, NOL11, UTP3, PNO1, DCAF13, IMP3, AATF, UTP6, NOL7, WDR3, RCL1, NOP58, FCF1, UTP11, RRP7A, UTP18 [PDB; PDB:7mq9]
MPHOSPH10, NOP56, WDR46, RRP9, UTP20, RPS17, FBL x2, RPS12, RPS19, RPS27, RPS9, RPS5, SNU13 x2, RPS3A, RPS7, RPS8, RPS15A, RPS16, RPS14, RPS23, RPS18, RPS13, RPS11, RPS4X, RPS6, RPS24, RPS28, [this subunit], NOP14, EXOSC10, TBL3, BYSL, BMS1, WDR43 x2, PWP2, DNTTIP2, RPS19BP1, WDR75, DHX37, WDR36, UTP15, EMG1 x2, UTP4, IMP4, NOC4L, UTP14A, HEATR1, NOL6, NOL11, UTP3, PNO1, DCAF13, IMP3, UTP6, NOL7, DIMT1, WDR3, RCL1, NOP58, FCF1, UTP11, RRP7A, UTP18 [PDB; PDB:7mqa]
MPHOSPH10, NOP56, WDR46, RRP9, UTP20, RPS17, FBL x2, RPS12, RPS27, RPS9, RPS5, SNU13 x2, RPS3A, RPS7, RPS8, RPS15A, RPS16, RPS14, RPS23, RPS18, RPS13, RPS11, RPS4X, RPS6, RPS24, RPS28, [this subunit], NOP14, TBL3, KRR1, BYSL, BMS1, WDR43 x2, PWP2, DNTTIP2, WDR75, FSAF1, NGDN, WDR36, UTP15, EMG1 x2, UTP4, IMP4, NOL10, NOC4L, UTP14A, NAT10 x2, HEATR1, NOL6, NOL11, UTP3, PNO1, DCAF13, IMP3, AATF, UTP6, NOL7, WDR3, RCL1, NOP58, FCF1, UTP11, RRP7A, UTP18 [PDB; PDB:7mq8]
48S_initiation_complex: CHEBI:15996, CHEBI:16635, CHEBI:33699, EIF3F, EIF3D, EIF3H, EIF3G, EIF3J, EIF2S1, EIF4E, RPS17, RPSA, RPS2, EIF2S2, RPS4Y1, RPS3, EIF4B, RPS12, RPS19, EIF2S3, EIF1, RPS27, RPS9, RPS5, RPS10, EIF5, EIF3B, EIF3E, RPS20, RPS3A, RPS7, RPS8, RPS15A, RPS16, RPS14, RPS23, RPS18, RPS29, RPS13, RPS11, RPS4X, RPS6, RPS15, RPS24, RPS25, RPS26, RPS28, FAU, [this subunit], RPS21, EIF4G1, EIF3I, EIF3A, EIF4A2, RPS27L, EIF3M, RPS4Y2, EIF3C, EIF3K, EIF3L [SIGNOR]
J3KQN4, RPS17, RPSA, RPS2, RPL35A, RPL7, RPL17, RPS3, RPS12, RPL13, RPL10, RPL9, RPL22, RPL4, RPS19, RPL3, RPL13A, RPS27, RPL35, RPL27A, RPL5, RPL21, RPL28, RPS9, RPS5, RPS10, RPL29, RPL34, RPL14, RPS20, RPS3A, RPL26, RPL15, RPL27, RPL37A, RPL37, RPS7, RPS8, RPS15A, RPS16, RPS14, RPS18, RPS29, RPS13, RPS11, RPL7A, RPS4X, RPL23A, RPS6, RPL23, RPS15, RPS24, RPS25, RPS26, RPS28, FAU, RPL30, RPL39, RPL31, RPL32, RPL11, RPL41, [this subunit], RPL38, RPS21, RACK1, RPL24, RPL19, RPL18A, RPL6, RPL18, RPL36 [PDB; PDB:8glp]
J3KQN4, RPS17, RPSA, RPS2, RPL35A, RPL7, RPL17, RPS3, RPS12, RPL13, RPL10, RPL9, RPL22, RPL4, RPS19, RPL3, RPL13A, RPS27, RPL35, RPL27A, RPL5, RPL21, RPL28, RPS9, RPS5, RPS10, RPL29, RPL34, RPL14, RPS20, RPS3A, RPL26, RPL15, RPL27, RPL37A, RPL37, RPS7, RPS8, RPS15A, RPS16, RPS14, RPS18, RPS29, RPS13, RPS11, RPL7A, RPS4X, RPL23A, RPS6, RPL23, RPS15, RPS24, RPS25, RPS26, RPS28, FAU, RPL30, RPL39, RPL31, RPL10A, RPL32, RPL11, RPL41, [this subunit], RPL38, RPS21, RACK1, RPL24, RPL19, RPL18A, RPL6, RPL18, RPL36 [PDB; PDB:8g5y, PDB:8g61]
J3KQN4, RPLP0, RPS17, RPSA, RPS2, RPL35A, RPL7, RPL17, RPS3, RPS12, RPL10, RPL12, RPL9, RPL22, RPL4, RPS19, RPL3, RPL13A, RPS27, RPL35, RPL27A, RPL5, RPL21, RPL28, RPS9, RPS5, RPS10, RPL29, RPL34, RPL14, RPS20, RPS3A, RPL26, RPL15, RPL27, RPL37A, RPL37, RPS7, RPS8, RPS15A, RPS16, RPS14, RPS18, RPS29, RPS13, RPS11, RPL7A, RPS4X, RPL23A, RPS6, RPL23, RPS15, RPS24, RPS25, RPS26, RPS28, FAU, RPL30, RPL39, RPL31, RPL10A, RPL32, RPL11, RPL41, [this subunit], RPL38, RPS21, RACK1, EEF1A1, RPL24, RPL19, RPL18A, RPL6, RPL18, RPL36 [PDB; PDB:8g6j]
J3KQN4, RPLP0, RPS17, RPSA, RPS2, RPL35A, RPL7, RPL17, RPS3, RPS12, RPL13, RPL10, RPL12, RPL9, RPL22, RPL4, RPS19, RPL3, RPL13A, RPS27, RPL35, RPL27A, RPL5, RPL21, RPL28, RPS9, RPS5, RPS10, RPL29, RPL34, RPL14, RPS20, RPS3A, RPL26, RPL15, RPL27, RPL37A, RPL37, RPS7, RPS8, RPS15A, RPS16, RPS14, RPS18, RPS29, RPS13, RPS11, RPL7A, RPS4X, RPL23A, RPS6, RPL23, RPS15, RPS24, RPS25, RPS26, RPS28, FAU, RPL30, RPL39, RPL31, RPL10A, RPL32, RPL11, RPL41, [this subunit], RPL38, RPS21, RACK1, EEF1A1, RPL24, RPL19, RPL18A, RPL6, RPL18, RPL36 [PDB; PDB:8g60]

Subunit: RPS27A (part 2 of 2)